Caption: Tefluthrin degradation pathways—adapted and re-drawn from [25]
Paper: Microbiology and Biochemistry of Pesticides Biodegradation. José Roberto Guerrero Ramírez, et al. Int J Mol Sci. 2023 Nov;24(21). PMC10649977, F6
Pathway figure: Microbiology and Biochemistry of Pesticides Biodegradation
